NikR regulon
Bradyrhizobium japonicum USDA 110, RegPrecise 3

Biological process: Nickel homeostasis
Effector: Nickel ion, (Ni2+)
Regulator family: NikR
Regulator locus tag: bll0699
Regulog: NikR - Rhizobiales
Regulator type: Transcription factor
Regulation mode: repressor
Size: 3 genes in 2 operons
Method: comparative genomics reconstruction; positions are relative to the first gene's start codon

Regulated operons:
Operon hoxN-omp_Ni
  Site: GTATGAC-(14)-ATCATAC at 13 (score 7.8)
  hoxN (bll6949): high-affinity nickel-transporter, NiCoT family
  omp_Ni (bll6948): Predicted outer membrane nickel transporter, TonB-dependent family
Operon hoxN
  Site: GTATGAT-(14)-ATCATAC at 22 (score 7.7)
  hoxN (bll6910): high-affinity nickel-transporter, NiCoT family
